Organism: Escherichia coli O157:H7 (strain EC4115 / EHEC)

Sub-pathway: lipid IV(A) from (3R)-3-hydroxytetradecanoyl-[acyl-carrier-protein] and UDP-N-acetyl-alpha-D-glucosamine
Step 1 of 6: Acyl-[acyl-carrier-protein]--UDP-N-acetylglucosamine O-acyltransferase, gene lpxA (ECH74115_0191), UniProt B5Z0G0, EC 2.3.1.129
  a (3R)-hydroxyacyl-[ACP] + UDP-N-acetyl-alpha-D-glucosamine = a UDP-3-O-[(3R)-3-hydroxyacyl]-N-acetyl-alpha-D-glucosamine + holo-[ACP] [RHEA:67812]
  Location: Cytoplasm
  Evidence for the pathway: by sequence model
Step 2 of 6: UDP-3-O-acyl-N-acetylglucosamine deacetylase, gene lpxC (ECH74115_0104), UniProt B5YZD2, EC 3.5.1.108
  a UDP-3-O-[(3R)-3-hydroxyacyl]-N-acetyl-alpha-D-glucosamine + H2O = a UDP-3-O-[(3R)-3-hydroxyacyl]-alpha-D-glucosamine + acetate [RHEA:67816]
  Cofactors: Zn(2+)
  Function: Catalyzes the hydrolysis of UDP-3-O-myristoyl-N-acetylglucosamine to form UDP-3-O-myristoylglucosamine and acetate, the committed step in lipid A biosynthesis.
  Evidence for the pathway: by sequence model
Step 4 of 6: UDP-2,3-diacylglucosamine hydrolase, gene lpxH (ECH74115_0625), UniProt B5YPN9, EC 3.6.1.54
  UDP-2-N,3-O-bis[(3R)-3-hydroxytetradecanoyl]-alpha-D-glucosamine + H2O = 2-N,3-O-bis[(3R)-3-hydroxytetradecanoyl]-alpha-D-glucosaminyl 1-phosphate + UMP + 2 H(+) [RHEA:25213]
  Cofactors: Mn(2+)
  Location: Cell inner membrane; Peripheral membrane protein; Cytoplasmic side
  Function: Hydrolyzes the pyrophosphate bond of UDP-2,3-diacylglucosamine to yield 2,3-diacylglucosamine 1-phosphate (lipid X) and UMP by catalyzing the attack of water at the alpha-P atom. Involved in the biosynthesis of lipid A, a phosphorylated glycolipid that anchors the lipopolysaccharide to the outer membrane of the cell.
  Evidence for the pathway: by sequence model
Step 5 of 6: Lipid-A-disaccharide synthase, gene lpxB (ECH74115_0192), UniProt B5Z0G1, EC 2.4.1.182
  2-N,3-O-bis[(3R)-3-hydroxytetradecanoyl]-alpha-D-glucosaminyl 1-phosphate + UDP-2-N,3-O-bis[(3R)-3-hydroxytetradecanoyl]-alpha-D-glucosamine = lipid A disaccharide (E. coli) + UDP + H(+) [RHEA:22668]
  a lipid X + a UDP-2-N,3-O-bis[(3R)-3-hydroxyacyl]-alpha-D-glucosamine = a lipid A disaccharide + UDP + H(+) [RHEA:67828]
  Function: Condensation of UDP-2,3-diacylglucosamine and 2,3-diacylglucosamine-1-phosphate to form lipid A disaccharide, a precursor of lipid A, a phosphorylated glycolipid that anchors the lipopolysaccharide to the outer membrane of the cell.
  Evidence for the pathway: by sequence model
Step 6 of 6: Tetraacyldisaccharide 4'-kinase, gene lpxK (ECH74115_1076), UniProt B5YT49, EC 2.7.1.130
  a lipid A disaccharide + ATP = a lipid IVA + ADP + H(+) [RHEA:67840]
  Evidence for the pathway: by sequence model

Pathway: lipid IV(A) biosynthesis (glycolipid biosynthesis) in Escherichia coli O157:H7 (strain EC4115 / EHEC).
